MNXR158294: Palmitoyl Coenzyme A Hydrolase

Reaction: (13Z)-eicosenoyl-CoA (MNXM146661) + H2O (WATER) = (Z)-icos-13-enoic acid (MNXM24465) + CoA (MNXM727276)
Mass and charge balanced.
Compounds:
- (13Z)-eicosenoyl-CoA (MNXM146661; chebi:76563), C41H68N7O17P3S, charge -4, SMILES CCCCCC/C=C\CCCCCCCCCCCC(=O)SCCNC(=O)CCNC(=O)[C@H](O)C(C)(C)COP(=O)([O-])OP(=O)([O-])OC[C@H]1O[C@@H](N2C=NC3=C2N=CN=C3N)[C@H](O)[C@@H]1OP(=O)([O-])[O-]
- H2O (WATER; mnx:WATER), H2O, charge 0, SMILES [H]O[H]
- (Z)-icos-13-enoic acid (MNXM24465; chebi:134479), C20H38O2, charge 0, SMILES CCCCCC/C=C\CCCCCCCCCCCC(=O)O
- CoA (MNXM727276; chebi:57287), C21H32N7O16P3S, charge -4, SMILES CC(C)(COP(=O)([O-])OP(=O)([O-])OC[C@H]1O[C@@H](N2C=NC3=C2N=CN=C3N)[C@H](O)[C@@H]1OP(=O)([O-])[O-])[C@@H](O)C(=O)NCCC(=O)NCCS

The same reaction in each source database:
- BiGG HMR_0290 (Palmitoyl Coenzyme A Hydrolase): Coenzyme A + H+ + 13Z-Eicosenoic Acid = H2O H2O + 13Z-Eicosenoyl Coenzyme A
- VMH HMR_0290: Water + 13Z-Eicosenoyl Coenzyme A => h + Coenzyme A + Paullinic acid
